factor 420 polyglutamylation

Organisms with evidence: Mycobacterium tuberculosis H37Rv, Methanocaldococcus jannaschii
Source: MetaCyc
The source copy stores no step order; order and directions below are inferred from shared metabolites.

Steps:
1. oxidized factor 420-0 + L-glutamate + GTP => H+ + oxidized factor 420-1 + GDP + phosphate (EC 6.3.2.31; RXN-8080)
   enzyme: coenzyme F420-0:L-glutamate ligase [Mycobacterium tuberculosis], encoded by fbiB (Rv3262); cofactors: Mn2+, Na+; located in cytosol, inner membrane (sensu Actinobacteria)
   enzyme: coenzyme F420-0:L-glutamate ligase [Methanocaldococcus jannaschii], encoded by cofE (MJ0768); activated by K+ (allosteric), Mg2+ (allosteric), Mn2+ (allosteric)
2. oxidized factor 420-1 + L-glutamate + GTP => oxidized factor 420-2 + GDP + phosphate + H+ (EC 6.3.2.34; RXN-8081)
   enzyme: F420-1:γ-glutamyl ligase [Methanocaldococcus jannaschii], encoded by cofE (MJ0768); activated by Mn2+ (allosteric), Mg2+ (allosteric), K+ (allosteric)
   enzyme: coenzyme F420-1:γ-L-glutamate ligase [Mycobacterium tuberculosis], encoded by fbiB (Rv3262); located in cytosol, inner membrane (sensu Actinobacteria)

Genes (2): fbiB, cofE

Identifier: PWY-5199
Synonyms: cofactor 420 polyglutamylation; F420 polyglutamylation; coenzyme 420 polyglutamylation
Pathway class: Factor 420 Biosynthesis
Expected taxonomic range: Cyanobacteriota; Archaea; Actinobacteria
